Gill Transcriptomic Responses to Toxin-producing Alga Prymnesium parvum in Rainbow Trout
Gill Transcriptomic Responses to Toxin-producing Alga Prymnesium parvum in Rainbow Trout. Morag Clinton, et al. Front Immunol. 2021;12:794593. PMC8693183, F5

Alterations of IL-6 Signalling pathway in the gill transcriptome of rainbow trout exposed to the high dose of P. parvum with high phenotypic response (HH group) in relation to the non-exposed control fish (C group). The pathway was identified as significant (Benjamini-Hochberg multiple testing correction p-value < 0.001) and activated (z-score ≥ 2) by Ingenuity Pathway Analysis (IPA). Among 126 genes that constitute the pathway, 26 were significantly altered by P. parvum exposure (yielding the gene ratio of 0.206), including 23 genes upregulated (in red) and 3 genes downregulated (in green). The upregulated genes were CEBPB, CCAAT enhancer binding protein beta; FOS, Fos proto-oncogene; AP-1 transcription factor subunit; HRAS, HRas proto-oncogene; GTPase; IL1B, interleukin 1 beta; IL1R2, interleukin 1 receptor type 2; IL1RAPL1, interleukin 1 receptor accessory protein like 1; IL1RAPL2, interleukin 1 receptor accessory protein like 2; IL6R, interleukin 6 receptor; IL8/CXCL8, C-X-C motif chemokine ligand 8; JUN, Jun proto-oncogene; AP-1 transcription factor subunit; LBP, lipopolysaccharide binding protein; MAP4K4, mitogen-activated protein kinase kinase kinase kinase 4; MCL1, MCL1 apoptosis regulator; BCL2 family member; NFKBIA, NFKB inhibitor alpha; PIK3R5, phosphoinositide-3-kinase regulatory subunit 5; RAP2B, RAP2B; member of RAS oncogene family; RASD1, ras related dexamethasone induced 1; SOCS1, suppressor of cytokine signalling 1; SOCS3, suppressor of cytokine signalling 3; SOS1, SOS RasRac guanine nucleotide exchange factor 1; SRF, serum response factor; TRAF6, TNF receptor associated factor 6 and VEGFA, vascular endothelial growth factor A. The downregulated genes were IKBKAP/ELP1, elongator acetyltransferase complex subunit 1; MAPK13, mitogen-activated protein kinase 13 and TNFAIP6, TNF alpha induced protein 6. For details see , and .

Automatic matches of the figure's words to Homo sapiens gene names (unchecked): LBP, ELK1, TAB1, TRAF2, MAPKAPK2, SRF, A2M, CRP, JAK2, STAT3
